Pathway figure: Interaction between imaging agents and the blood-brain barrier
Paper: Blood-Brain Barrier, Blood-Brain Tumor Barrier, and Fluorescence-Guided Neurosurgical Oncology: Delivering Optical Labels to Brain Tumors. Evgenii Belykh, et al. Front Oncol. 2020;10:739. PMC7290051, F5
Possible Homo sapiens genes, matched automatically to the figure's text: ALB, SLC22A6, SLC15A1, SLC15A2, ABCB1, ABCG2, ABCB10, SLC25A38, ALAD, HMBS, UROD, TSPO, ABCB6, PPOX, FECH

Caption: Interaction between imaging agents and the blood-brain barrier. (A) The known transporters of 5-aminolevulinic acid (5-ALA) and protoporphyrin IX (PpIX) at the blood brain barrier and glioma cell membrane are shown schematically. The heme biosynthetic pathway is shown in the glioma cell cytoplasm and mitochondrial matrix. Alterations in the heme biosynthesis pathway responsible for increased PpIX accumulation in the tumor are indicated by “low” (blue) and “high” (red) signs. Thick arrows represent increased rate reactions after exogenous 5-ALA administration that contribute to the excess PpIX accumulation. Dotted arrows represent reduced rate reactions contributing to PpIX accumulation. Techniques for augmenting 5-ALA-mediated PpIX accumulation are shown in blue bubbles and include MEK inhibition, efflux inhibitors, differentiation agents, iron chelators, and heme oxygenase 1 inhibitors. (B) The known transporters of fluorescein and (C) indocyanine green are shown similarly. Active efflux pumps of the ATP-binding cassette family are depicted in dark violet and solute carrier family transporters in pink. Alb, albumin; ABC, ATP-binding cassette; ALAD, aminolevulinic acid dehydrogenase; BV, biliverdin; CPG III, coproporphyrinogen III; CPOX, CPG III oxidase; FECH, ferrochelatase; Gly, glycine; HO-1, Heme Oxygenase 1; HMB, hydroxymethylbilane; HMBS, HMB synthase; PBG, porphobilinogen; PpIX, protoporphyrinogen IX; PPOX, PpIX oxidase; SLC, solute carrier; SuccCoA, Succinyl Coenzyme A; UPG III, uroporphyrinogen III; UROD, UPG III decarboxylase; UROS, UPG III synthase. Used with permission from Barrow Neurological Institute, Phoenix, Arizona.
